2,3-Dimethoxy-[2-(4-Pyridinyl)-1-butenyl]phenol
KEGG compound C15044
Also called: 4-[1-[(2,3-Dimethoxyphenyl)methylene]propyl]pyridine

## Properties
* Formula: C17H19NO2
* Exact mass: 269.1416
* Mol weight: 269.34

## Cross-references
* PubChem: 17396041
* ChEBI: 79564
* NIKKAJI: J2.791.767D
